MNXR138339: Fatty acid omega-hydroxylase (16:0)

Reaction: hexadecanoate (MNXM108) + reduced cytochrome P450 (MNXM12867) + O2 (MNXM735438) = 16-hydroxyhexadecanoate (MNXM2459) + oxidized cytochrome P450 (MNXM66023) + H2O (WATER)
Not balanced or not checked.
Compounds:
- hexadecanoate (MNXM108; chebi:7896), C16H31O2, charge -1, SMILES CCCCCCCCCCCCCCCC(=O)[O-]
- reduced cytochrome P450 (MNXM12867; chebi:4058)
- O2 (MNXM735438; chebi:15379), O2, charge 0, SMILES O=O
- 16-hydroxyhexadecanoate (MNXM2459; chebi:55329), C16H31O3, charge -1, SMILES O=C([O-])CCCCCCCCCCCCCCCO
- oxidized cytochrome P450 (MNXM66023; chebi:4057)
- H2O (WATER; mnx:WATER), H2O, charge 0, SMILES [H]O[H]

The same reaction in each source database:
- BiGG FAH160 (Fatty acid omega-hydroxylase (16:0)): Oxidized flavoprotein (cytochrome P-450) + H2O H2O + Omega hydroxy hexadecanoate (n-C16:0) = Reduced flavoprotein (cytochrome P-450) + Hexadecanoate (n-C16:0) + O2 O2
